Relations of Homo sapiens TGIF2 in Comparative Toxicogenomics Database, through Pathway Commons
Pathway Commons computed the links between genes from records about chemicals. Many just mean that two genes share a chemical or a treatment in the cited papers.

TGIF2 has its expression controlled by NOG [PMID 27188386].
TGIF2 is affected by 17beta-estradiol [PMID 23019147]; Aflatoxin B2 alpha [PMID 30157460]; Copper [PMID 20971185]; Enterolactone [PMID 19167446]; Glyphosate [PMID 31295307]; N(alpha)-methyl-L-tryptophan [PMID 31054353]; Resveratrol [PMID 19167446, 23557933]; all-trans-retinoic acid [PMID 33167477]; arsenite(3-) [PMID 23974009]; benzo[a]pyrene [PMID 27901495]; caffeine [PMID 35688186]; copper(II) sulfate [PMID 19549813]; coumestrol [PMID 19167446]; cyclosporin A [PMID 25562108]; diazinon [PMID 22964155]; dicrotophos [PMID 28302478]; dorsomorphin [PMID 27188386]; hydralazine [PMID 17183730]; methyl methanesulfonate [PMID 23649840]; paracetamol [PMID 22230336, 33387578]; perfluorononanoic acid [PMID 25812627]; perfluorooctane-1-sulfonic acid [PMID 25812627]; perfluorooctanoic acid [PMID 25812627]; phenylmercury acetate [PMID 26272509, 27188386]; quercetin [PMID 21632981].
TGIF2 is affected by quercitrin [PMID 25193878]; temozolomide [PMID 31758290]; trichostatin A [PMID 28542535]; uranium atom [PMID 15672453]; urethane [PMID 28818685]; valproic acid [PMID 17183730, 23179753, 24935251, 25979313, 28001369].